Organism: Lactococcus lactis subsp. lactis Il1403
Source: RegPrecise 3
Regulator type: RNA regulatory element
Size: 4 genes in 2 operons
Method: comparative genomics reconstruction; positions are relative to the first gene's start codon

Regulated operons:
- thiM-thiD-thiE. Element: TCAATAACACAATGG... at -184 (score 55). Genes: thiM (L94809): Hydroxyethylthiazole kinase (EC 2.7.1.50); thiD (L0200): Phosphomethylpyrimidine kinase (EC 2.7.4.7); thiE (L0201): Thiamin-phosphate pyrophosphorylase (EC 2.5.1.3).
- thiT. Element: ATATTTGCACAATGG... at -120 (score 55.6). Genes: thiT (L116212): Substrate-specific component ThiT of thiamin ECF transporter.

Regulon: TPP regulon
Biological process: Thiamine biosynthesis
Effector: Thiamine pyrophosphate
Regulator family: RF00059
Regulog: TPP - Streptococcaceae
